MNXR193429: reaction in the MetaNetX namespace

Reaction: 2-(-indol-3-ylidene)ethanol + H2O = (indol-3-yl)glycol
Mass and charge balanced.

The same reaction in each source database:
- MetaCyc RXN-21805: 2-(-indol-3-ylidene)ethanol + H2O => (indol-3-yl)glycol
